two-component system, OmpR family, response regulator TctD
KEGG ortholog K07774
Symbol: tctD

[Pathways]
- Two-component system (map02020)

[Functional classification]
- KEGG Orthology (KO) > Brite Hierarchies > Protein families: signaling and cellular processes > Two-component system
- Two-component system > OmpR family > TctE-TctD (tricarboxylic acid transport)

[Genes in model organisms]
- Pseudomonas aeruginosa PAO1: PA0756

[Cross-references]
- COG: COG0745
- GO: 0000156

[References]
- Widenhorn KA et al. Genetic regulation of the tricarboxylate transport operon (tctI) of Salmonella typhimurium. J Bacteriol 171:4436-41 (1989) PMID:2666399
